Taz1p (UniProt N1NWI7) (part 32 of 35)

Organism: Saccharomyces cerevisiae S288C

Metabolites:
CL(14:1(11Z)/15:1(9Z)/20:1(13Z)/23:1(9Z)); CL(14:1(11Z)/16:0/14:1(11Z)/16:0); CL(14:1(11Z)/16:0/14:1(9Z)/16:0); CL(14:1(11Z)/16:0/16:0/16:0); CL(14:1(11Z)/16:0/16:0/16:1(11Z)); CL(14:1(11Z)/16:0/16:0/16:1(9Z)); CL(14:1(11Z)/16:0/16:0/18:0); CL(14:1(11Z)/16:0/16:0/22:1(9Z)); CL(14:1(11Z)/16:0/16:0/24:0); CL(14:1(11Z)/16:0/16:0/24:1(11Z)); CL(14:1(11Z)/16:0/16:0/24:1(9Z)); CL(14:1(11Z)/16:0/16:0/26:0); CL(14:1(11Z)/16:0/16:0/26:1(11Z)); CL(14:1(11Z)/16:0/16:0/26:1(9Z)); CL(14:1(11Z)/16:0/16:1(11Z)/16:1(11Z)); CL(14:1(11Z)/16:0/16:1(11Z)/16:1(9Z)); CL(14:1(11Z)/16:0/16:1(11Z)/18:0); CL(14:1(11Z)/16:0/16:1(11Z)/18:1(11Z)); CL(14:1(11Z)/16:0/16:1(11Z)/18:1(9Z)); CL(14:1(11Z)/16:0/16:1(11Z)/20:0); CL(14:1(11Z)/16:0/16:1(11Z)/20:1(11Z)); CL(14:1(11Z)/16:0/16:1(11Z)/20:1(13Z)); CL(14:1(11Z)/16:0/16:1(11Z)/22:0); CL(14:1(11Z)/16:0/16:1(11Z)/22:1(11Z)); CL(14:1(11Z)/16:0/16:1(11Z)/22:1(9Z)); CL(14:1(11Z)/16:0/16:1(11Z)/24:0); CL(14:1(11Z)/16:0/16:1(11Z)/24:1(11Z)); CL(14:1(11Z)/16:0/16:1(11Z)/24:1(9Z)); CL(14:1(11Z)/16:0/16:1(11Z)/26:0); CL(14:1(11Z)/16:0/16:1(11Z)/26:1(11Z)); CL(14:1(11Z)/16:0/16:1(11Z)/26:1(9Z)); CL(14:1(11Z)/16:0/16:1(9Z)/16:1(11Z)); CL(14:1(11Z)/16:0/16:1(9Z)/16:1(9Z)); CL(14:1(11Z)/16:0/16:1(9Z)/18:0); CL(14:1(11Z)/16:0/16:1(9Z)/18:1(11Z)); CL(14:1(11Z)/16:0/16:1(9Z)/18:1(9Z)); CL(14:1(11Z)/16:0/16:1(9Z)/20:0); CL(14:1(11Z)/16:0/16:1(9Z)/20:1(11Z)); CL(14:1(11Z)/16:0/16:1(9Z)/20:1(13Z)); CL(14:1(11Z)/16:0/16:1(9Z)/22:0); CL(14:1(11Z)/16:0/16:1(9Z)/22:1(11Z)); CL(14:1(11Z)/16:0/16:1(9Z)/22:1(9Z)); CL(14:1(11Z)/16:0/16:1(9Z)/24:0); CL(14:1(11Z)/16:0/16:1(9Z)/24:1(11Z)); CL(14:1(11Z)/16:0/16:1(9Z)/24:1(9Z)); CL(14:1(11Z)/16:0/16:1(9Z)/26:0); CL(14:1(11Z)/16:0/16:1(9Z)/26:1(11Z)); CL(14:1(11Z)/16:0/16:1(9Z)/26:1(9Z)); CL(14:1(11Z)/16:0/18:0/18:0); CL(14:1(11Z)/16:0/18:0/18:1(11Z)); CL(14:1(11Z)/16:0/18:0/18:1(9Z)); CL(14:1(11Z)/16:0/18:0/20:0); CL(14:1(11Z)/16:0/18:0/20:1(11Z)); CL(14:1(11Z)/16:0/18:0/20:1(13Z)); CL(14:1(11Z)/16:0/18:0/22:0); CL(14:1(11Z)/16:0/18:0/22:1(11Z)); CL(14:1(11Z)/16:0/18:0/22:1(9Z)); CL(14:1(11Z)/16:0/18:0/24:0); CL(14:1(11Z)/16:0/18:0/24:1(11Z)); CL(14:1(11Z)/16:0/18:0/24:1(9Z)); CL(14:1(11Z)/16:0/18:1(11Z)/18:1(11Z)); CL(14:1(11Z)/16:0/18:1(11Z)/22:1(9Z)); CL(14:1(11Z)/16:0/18:1(11Z)/24:0); CL(14:1(11Z)/16:0/18:1(11Z)/24:1(11Z)); CL(14:1(11Z)/16:0/18:1(11Z)/24:1(9Z)); CL(14:1(11Z)/16:0/18:1(9Z)/18:1(11Z)); CL(14:1(11Z)/16:0/18:1(9Z)/18:1(9Z)); CL(14:1(11Z)/16:0/18:1(9Z)/20:0); CL(14:1(11Z)/16:0/18:1(9Z)/20:1(11Z)); CL(14:1(11Z)/16:0/18:1(9Z)/20:1(13Z)); CL(14:1(11Z)/16:0/18:1(9Z)/22:0); CL(14:1(11Z)/16:0/18:1(9Z)/22:1(11Z)); CL(14:1(11Z)/16:0/18:1(9Z)/22:1(9Z)); CL(14:1(11Z)/16:0/18:1(9Z)/24:0); CL(14:1(11Z)/16:0/18:1(9Z)/24:1(11Z)); CL(14:1(11Z)/16:0/18:1(9Z)/24:1(9Z)); CL(14:1(11Z)/16:0/20:0/20:0); CL(14:1(11Z)/16:0/20:0/20:1(11Z)); CL(14:1(11Z)/16:0/20:0/20:1(13Z)); CL(14:1(11Z)/16:0/20:0/22:0); CL(14:1(11Z)/16:0/20:0/22:1(11Z)); CL(14:1(11Z)/16:0/20:0/22:1(9Z)); CL(14:1(11Z)/16:0/20:1(11Z)/20:1(11Z)); CL(14:1(11Z)/16:0/20:1(11Z)/20:1(13Z)); CL(14:1(11Z)/16:0/20:1(11Z)/22:0); CL(14:1(11Z)/16:0/20:1(11Z)/22:1(11Z)); CL(14:1(11Z)/16:0/20:1(11Z)/22:1(9Z)); CL(14:1(11Z)/16:0/20:1(13Z)/20:1(11Z)); CL(14:1(11Z)/16:0/20:1(13Z)/20:1(13Z)); CL(14:1(11Z)/16:0/20:1(13Z)/22:0); CL(14:1(11Z)/16:0/20:1(13Z)/22:1(11Z)); CL(14:1(11Z)/16:0/20:1(13Z)/22:1(9Z)); CL(14:1(11Z)/16:1(11Z)/14:1(11Z)/16:1(11Z)); CL(14:1(11Z)/16:1(11Z)/14:1(11Z)/16:1(9Z)); CL(14:1(11Z)/16:1(11Z)/14:1(9Z)/16:1(11Z)); CL(14:1(11Z)/16:1(11Z)/14:1(9Z)/16:1(9Z)); CL(14:1(11Z)/16:1(11Z)/16:1(11Z)/16:1(11Z)); CL(14:1(11Z)/16:1(11Z)/16:1(11Z)/16:1(9Z)); CL(14:1(11Z)/16:1(11Z)/16:1(11Z)/18:0); CL(14:1(11Z)/16:1(11Z)/16:1(11Z)/18:1(11Z)); CL(14:1(11Z)/16:1(11Z)/16:1(11Z)/18:1(9Z)); CL(14:1(11Z)/16:1(11Z)/16:1(11Z)/20:0); CL(14:1(11Z)/16:1(11Z)/16:1(11Z)/20:1(11Z)); CL(14:1(11Z)/16:1(11Z)/16:1(11Z)/20:1(13Z)); CL(14:1(11Z)/16:1(11Z)/16:1(11Z)/22:0); CL(14:1(11Z)/16:1(11Z)/16:1(11Z)/22:1(11Z)); CL(14:1(11Z)/16:1(11Z)/16:1(11Z)/22:1(9Z)); CL(14:1(11Z)/16:1(11Z)/16:1(11Z)/24:0); CL(14:1(11Z)/16:1(11Z)/16:1(11Z)/24:1(11Z)); CL(14:1(11Z)/16:1(11Z)/16:1(11Z)/24:1(9Z)); CL(14:1(11Z)/16:1(11Z)/16:1(11Z)/26:0); CL(14:1(11Z)/16:1(11Z)/16:1(11Z)/26:1(11Z)); CL(14:1(11Z)/16:1(11Z)/16:1(11Z)/26:1(9Z)); CL(14:1(11Z)/16:1(11Z)/16:1(9Z)/16:1(11Z)); CL(14:1(11Z)/16:1(11Z)/16:1(9Z)/16:1(9Z)); CL(14:1(11Z)/16:1(11Z)/16:1(9Z)/18:0); CL(14:1(11Z)/16:1(11Z)/16:1(9Z)/18:1(11Z)); CL(14:1(11Z)/16:1(11Z)/16:1(9Z)/18:1(9Z)); CL(14:1(11Z)/16:1(11Z)/16:1(9Z)/20:0); CL(14:1(11Z)/16:1(11Z)/16:1(9Z)/20:1(11Z)); CL(14:1(11Z)/16:1(11Z)/16:1(9Z)/20:1(13Z)); CL(14:1(11Z)/16:1(11Z)/16:1(9Z)/22:0); CL(14:1(11Z)/16:1(11Z)/16:1(9Z)/22:1(11Z)); CL(14:1(11Z)/16:1(11Z)/16:1(9Z)/22:1(9Z)); CL(14:1(11Z)/16:1(11Z)/16:1(9Z)/24:0); CL(14:1(11Z)/16:1(11Z)/16:1(9Z)/24:1(11Z)); CL(14:1(11Z)/16:1(11Z)/16:1(9Z)/24:1(9Z)); CL(14:1(11Z)/16:1(11Z)/16:1(9Z)/26:0); CL(14:1(11Z)/16:1(11Z)/16:1(9Z)/26:1(11Z)); CL(14:1(11Z)/16:1(11Z)/16:1(9Z)/26:1(9Z)); CL(14:1(11Z)/16:1(11Z)/18:0/18:0); CL(14:1(11Z)/16:1(11Z)/18:0/18:1(11Z)); CL(14:1(11Z)/16:1(11Z)/18:0/18:1(9Z)); CL(14:1(11Z)/16:1(11Z)/18:0/20:0); CL(14:1(11Z)/16:1(11Z)/18:0/20:1(11Z)); CL(14:1(11Z)/16:1(11Z)/18:0/20:1(13Z)); CL(14:1(11Z)/16:1(11Z)/18:0/22:0); CL(14:1(11Z)/16:1(11Z)/18:0/22:1(11Z)); CL(14:1(11Z)/16:1(11Z)/18:0/22:1(9Z)); CL(14:1(11Z)/16:1(11Z)/18:0/24:0); CL(14:1(11Z)/16:1(11Z)/18:0/24:1(11Z)); CL(14:1(11Z)/16:1(11Z)/18:0/24:1(9Z)); CL(14:1(11Z)/16:1(11Z)/18:1(11Z)/18:1(11Z)); CL(14:1(11Z)/16:1(11Z)/18:1(11Z)/18:1(9Z)); CL(14:1(11Z)/16:1(11Z)/18:1(11Z)/20:0); CL(14:1(11Z)/16:1(11Z)/18:1(11Z)/20:1(11Z)); CL(14:1(11Z)/16:1(11Z)/18:1(11Z)/20:1(13Z)); CL(14:1(11Z)/16:1(11Z)/18:1(11Z)/22:0); CL(14:1(11Z)/16:1(11Z)/18:1(11Z)/22:1(11Z)); CL(14:1(11Z)/16:1(11Z)/18:1(11Z)/22:1(9Z)); CL(14:1(11Z)/16:1(11Z)/18:1(11Z)/24:0); CL(14:1(11Z)/16:1(11Z)/18:1(11Z)/24:1(11Z)); CL(14:1(11Z)/16:1(11Z)/18:1(11Z)/24:1(9Z)); CL(14:1(11Z)/16:1(11Z)/18:1(9Z)/18:1(11Z)); CL(14:1(11Z)/16:1(11Z)/18:1(9Z)/18:1(9Z)); CL(14:1(11Z)/16:1(11Z)/18:1(9Z)/20:0); CL(14:1(11Z)/16:1(11Z)/18:1(9Z)/20:1(11Z)); CL(14:1(11Z)/16:1(11Z)/18:1(9Z)/20:1(13Z)); CL(14:1(11Z)/16:1(11Z)/18:1(9Z)/22:0); CL(14:1(11Z)/16:1(11Z)/18:1(9Z)/22:1(11Z)); CL(14:1(11Z)/16:1(11Z)/18:1(9Z)/22:1(9Z)); CL(14:1(11Z)/16:1(11Z)/18:1(9Z)/24:0); CL(14:1(11Z)/16:1(11Z)/18:1(9Z)/24:1(11Z)); CL(14:1(11Z)/16:1(11Z)/18:1(9Z)/24:1(9Z)); CL(14:1(11Z)/16:1(11Z)/20:0/20:0); CL(14:1(11Z)/16:1(11Z)/20:0/20:1(11Z)); CL(14:1(11Z)/16:1(11Z)/20:0/20:1(13Z)); CL(14:1(11Z)/16:1(11Z)/20:0/22:0); CL(14:1(11Z)/16:1(11Z)/20:0/22:1(11Z)); CL(14:1(11Z)/16:1(11Z)/20:0/22:1(9Z)); CL(14:1(11Z)/16:1(11Z)/20:1(11Z)/20:1(11Z)); CL(14:1(11Z)/16:1(11Z)/20:1(11Z)/20:1(13Z)); CL(14:1(11Z)/16:1(11Z)/20:1(11Z)/22:0); CL(14:1(11Z)/16:1(11Z)/20:1(11Z)/22:1(11Z)); CL(14:1(11Z)/16:1(11Z)/20:1(11Z)/22:1(9Z)); CL(14:1(11Z)/16:1(11Z)/20:1(13Z)/20:1(11Z)); CL(14:1(11Z)/16:1(11Z)/20:1(13Z)/20:1(13Z)); CL(14:1(11Z)/16:1(11Z)/20:1(13Z)/22:0); CL(14:1(11Z)/16:1(11Z)/20:1(13Z)/22:1(11Z)); CL(14:1(11Z)/16:1(11Z)/20:1(13Z)/22:1(9Z)); CL(14:1(11Z)/16:1(9Z)/14:1(11Z)/16:1(11Z)); CL(14:1(11Z)/16:1(9Z)/14:1(11Z)/16:1(9Z)); CL(14:1(11Z)/16:1(9Z)/14:1(9Z)/16:1(11Z)); CL(14:1(11Z)/16:1(9Z)/14:1(9Z)/16:1(9Z)); CL(14:1(11Z)/16:1(9Z)/16:1(11Z)/16:1(11Z)); CL(14:1(11Z)/16:1(9Z)/16:1(11Z)/16:1(9Z)); CL(14:1(11Z)/16:1(9Z)/16:1(11Z)/18:0); CL(14:1(11Z)/16:1(9Z)/16:1(11Z)/18:1(11Z)); CL(14:1(11Z)/16:1(9Z)/16:1(11Z)/18:1(9Z)); CL(14:1(11Z)/16:1(9Z)/16:1(11Z)/20:0); CL(14:1(11Z)/16:1(9Z)/16:1(11Z)/20:1(11Z)); CL(14:1(11Z)/16:1(9Z)/16:1(11Z)/20:1(13Z)); CL(14:1(11Z)/16:1(9Z)/16:1(11Z)/22:0); CL(14:1(11Z)/16:1(9Z)/16:1(11Z)/22:1(11Z)); CL(14:1(11Z)/16:1(9Z)/16:1(11Z)/22:1(9Z)); CL(14:1(11Z)/16:1(9Z)/16:1(11Z)/24:0); CL(14:1(11Z)/16:1(9Z)/16:1(11Z)/24:1(11Z)); CL(14:1(11Z)/16:1(9Z)/16:1(11Z)/24:1(9Z)); CL(14:1(11Z)/16:1(9Z)/16:1(11Z)/26:0); CL(14:1(11Z)/16:1(9Z)/16:1(11Z)/26:1(11Z)); CL(14:1(11Z)/16:1(9Z)/16:1(11Z)/26:1(9Z)); CL(14:1(11Z)/16:1(9Z)/16:1(9Z)/16:1(11Z)); CL(14:1(11Z)/16:1(9Z)/16:1(9Z)/16:1(9Z)); CL(14:1(11Z)/16:1(9Z)/16:1(9Z)/18:0); CL(14:1(11Z)/16:1(9Z)/16:1(9Z)/18:1(11Z)); CL(14:1(11Z)/16:1(9Z)/16:1(9Z)/18:1(9Z)); CL(14:1(11Z)/16:1(9Z)/16:1(9Z)/20:0); CL(14:1(11Z)/16:1(9Z)/16:1(9Z)/20:1(11Z)); CL(14:1(11Z)/16:1(9Z)/16:1(9Z)/20:1(13Z)); CL(14:1(11Z)/16:1(9Z)/16:1(9Z)/22:0); CL(14:1(11Z)/16:1(9Z)/16:1(9Z)/22:1(11Z)); CL(14:1(11Z)/16:1(9Z)/16:1(9Z)/22:1(9Z)); CL(14:1(11Z)/16:1(9Z)/16:1(9Z)/24:0); CL(14:1(11Z)/16:1(9Z)/16:1(9Z)/24:1(11Z)); CL(14:1(11Z)/16:1(9Z)/16:1(9Z)/24:1(9Z)); CL(14:1(11Z)/16:1(9Z)/16:1(9Z)/26:0); CL(14:1(11Z)/16:1(9Z)/16:1(9Z)/26:1(11Z)); CL(14:1(11Z)/16:1(9Z)/16:1(9Z)/26:1(9Z)); CL(14:1(11Z)/16:1(9Z)/18:0/18:0); CL(14:1(11Z)/16:1(9Z)/18:0/18:1(11Z)); CL(14:1(11Z)/16:1(9Z)/18:0/18:1(9Z)); CL(14:1(11Z)/16:1(9Z)/18:0/20:0); CL(14:1(11Z)/16:1(9Z)/18:0/20:1(11Z)); CL(14:1(11Z)/16:1(9Z)/18:0/20:1(13Z)); CL(14:1(11Z)/16:1(9Z)/18:0/22:0); CL(14:1(11Z)/16:1(9Z)/18:0/22:1(11Z)); CL(14:1(11Z)/16:1(9Z)/18:0/22:1(9Z)); CL(14:1(11Z)/16:1(9Z)/18:0/24:0); CL(14:1(11Z)/16:1(9Z)/18:0/24:1(11Z)); CL(14:1(11Z)/16:1(9Z)/18:0/24:1(9Z)); CL(14:1(11Z)/16:1(9Z)/18:1(11Z)/18:1(11Z)); CL(14:1(11Z)/16:1(9Z)/18:1(11Z)/18:1(9Z)); CL(14:1(11Z)/16:1(9Z)/18:1(11Z)/20:0); CL(14:1(11Z)/16:1(9Z)/18:1(11Z)/20:1(11Z)); CL(14:1(11Z)/16:1(9Z)/18:1(11Z)/20:1(13Z)); CL(14:1(11Z)/16:1(9Z)/18:1(11Z)/22:0); CL(14:1(11Z)/16:1(9Z)/18:1(11Z)/22:1(11Z)); CL(14:1(11Z)/16:1(9Z)/18:1(11Z)/22:1(9Z)); CL(14:1(11Z)/16:1(9Z)/18:1(11Z)/24:0); CL(14:1(11Z)/16:1(9Z)/18:1(11Z)/24:1(11Z)); CL(14:1(11Z)/16:1(9Z)/18:1(11Z)/24:1(9Z)); CL(14:1(11Z)/16:1(9Z)/18:1(9Z)/18:1(11Z)); CL(14:1(11Z)/16:1(9Z)/18:1(9Z)/18:1(9Z)); CL(14:1(11Z)/16:1(9Z)/18:1(9Z)/20:0); CL(14:1(11Z)/16:1(9Z)/18:1(9Z)/20:1(11Z)); CL(14:1(11Z)/16:1(9Z)/18:1(9Z)/20:1(13Z)); CL(14:1(11Z)/16:1(9Z)/18:1(9Z)/22:0); CL(14:1(11Z)/16:1(9Z)/18:1(9Z)/22:1(11Z)); CL(14:1(11Z)/16:1(9Z)/18:1(9Z)/22:1(9Z)); CL(14:1(11Z)/16:1(9Z)/18:1(9Z)/24:0); CL(14:1(11Z)/16:1(9Z)/18:1(9Z)/24:1(11Z)); CL(14:1(11Z)/16:1(9Z)/18:1(9Z)/24:1(9Z)); CL(14:1(11Z)/16:1(9Z)/20:0/20:0); CL(14:1(11Z)/16:1(9Z)/20:0/20:1(11Z)); CL(14:1(11Z)/16:1(9Z)/20:0/20:1(13Z)); CL(14:1(11Z)/16:1(9Z)/20:0/22:0); CL(14:1(11Z)/16:1(9Z)/20:0/22:1(11Z)); CL(14:1(11Z)/16:1(9Z)/20:0/22:1(9Z)); CL(14:1(11Z)/16:1(9Z)/20:1(11Z)/20:1(11Z)); CL(14:1(11Z)/16:1(9Z)/20:1(11Z)/20:1(13Z)); CL(14:1(11Z)/16:1(9Z)/20:1(11Z)/22:0); CL(14:1(11Z)/16:1(9Z)/20:1(11Z)/22:1(11Z)); CL(14:1(11Z)/16:1(9Z)/20:1(11Z)/22:1(9Z)); CL(14:1(11Z)/16:1(9Z)/20:1(13Z)/20:1(11Z)); CL(14:1(11Z)/16:1(9Z)/20:1(13Z)/20:1(13Z)); CL(14:1(11Z)/16:1(9Z)/20:1(13Z)/22:0); CL(14:1(11Z)/16:1(9Z)/20:1(13Z)/22:1(11Z)); CL(14:1(11Z)/16:1(9Z)/20:1(13Z)/22:1(9Z)); CL(14:1(11Z)/18:0/14:1(11Z)/18:0); CL(14:1(11Z)/18:0/14:1(9Z)/18:0); CL(14:1(11Z)/18:0/18:0/18:0); CL(14:1(11Z)/18:0/18:0/18:1(11Z)); CL(14:1(11Z)/18:0/18:0/18:1(9Z)); CL(14:1(11Z)/18:0/18:0/20:0); CL(14:1(11Z)/18:0/18:0/20:1(11Z)); CL(14:1(11Z)/18:0/18:0/20:1(13Z)); CL(14:1(11Z)/18:0/18:0/22:0); CL(14:1(11Z)/18:0/18:0/22:1(11Z)); CL(14:1(11Z)/18:0/18:0/22:1(9Z)); CL(14:1(11Z)/18:0/18:1(11Z)/18:1(11Z)); CL(14:1(11Z)/18:0/18:1(11Z)/18:1(9Z)); CL(14:1(11Z)/18:0/18:1(11Z)/20:0); CL(14:1(11Z)/18:0/18:1(11Z)/20:1(11Z)); CL(14:1(11Z)/18:0/18:1(11Z)/20:1(13Z)); CL(14:1(11Z)/18:0/18:1(11Z)/22:0); CL(14:1(11Z)/18:0/18:1(11Z)/22:1(11Z)); CL(14:1(11Z)/18:0/18:1(11Z)/22:1(9Z)); CL(14:1(11Z)/18:0/18:1(9Z)/18:1(11Z)); CL(14:1(11Z)/18:0/18:1(9Z)/18:1(9Z)); CL(14:1(11Z)/18:0/18:1(9Z)/20:0); CL(14:1(11Z)/18:0/18:1(9Z)/20:1(11Z)); CL(14:1(11Z)/18:0/18:1(9Z)/20:1(13Z)); CL(14:1(11Z)/18:0/18:1(9Z)/22:0); CL(14:1(11Z)/18:0/18:1(9Z)/22:1(11Z)); CL(14:1(11Z)/18:0/18:1(9Z)/22:1(9Z)); CL(14:1(11Z)/18:0/20:0/20:0); CL(14:1(11Z)/18:0/20:0/20:1(11Z)); CL(14:1(11Z)/18:0/20:0/20:1(13Z)); CL(14:1(11Z)/18:0/20:1(11Z)/20:1(11Z)); CL(14:1(11Z)/18:0/20:1(11Z)/20:1(13Z)); CL(14:1(11Z)/18:0/20:1(13Z)/20:1(11Z)); CL(14:1(11Z)/18:0/20:1(13Z)/20:1(13Z)); CL(14:1(11Z)/18:1(11Z)/14:1(11Z)/18:1(11Z)); CL(14:1(11Z)/18:1(11Z)/14:1(11Z)/18:1(9Z)); CL(14:1(11Z)/18:1(11Z)/14:1(9Z)/18:1(11Z)); CL(14:1(11Z)/18:1(11Z)/14:1(9Z)/18:1(9Z)); CL(14:1(11Z)/18:1(11Z)/18:1(11Z)/18:1(11Z)); CL(14:1(11Z)/18:1(11Z)/18:1(11Z)/18:1(9Z)); CL(14:1(11Z)/18:1(11Z)/18:1(11Z)/20:0); CL(14:1(11Z)/18:1(11Z)/18:1(11Z)/20:1(11Z)); CL(14:1(11Z)/18:1(11Z)/18:1(11Z)/20:1(13Z)); CL(14:1(11Z)/18:1(11Z)/18:1(11Z)/22:0); CL(14:1(11Z)/18:1(11Z)/18:1(11Z)/22:1(11Z)); CL(14:1(11Z)/18:1(11Z)/18:1(11Z)/22:1(9Z)); CL(14:1(11Z)/18:1(11Z)/18:1(9Z)/18:1(11Z)); CL(14:1(11Z)/18:1(11Z)/18:1(9Z)/18:1(9Z)); CL(14:1(11Z)/18:1(11Z)/18:1(9Z)/20:0); CL(14:1(11Z)/18:1(11Z)/18:1(9Z)/20:1(11Z)); CL(14:1(11Z)/18:1(11Z)/18:1(9Z)/20:1(13Z)); CL(14:1(11Z)/18:1(11Z)/18:1(9Z)/22:0); CL(14:1(11Z)/18:1(11Z)/18:1(9Z)/22:1(11Z)); CL(14:1(11Z)/18:1(11Z)/18:1(9Z)/22:1(9Z)); CL(14:1(11Z)/18:1(11Z)/20:0/20:0); CL(14:1(11Z)/18:1(11Z)/20:0/20:1(11Z)); CL(14:1(11Z)/18:1(11Z)/20:0/20:1(13Z)); CL(14:1(11Z)/18:1(11Z)/20:1(11Z)/20:1(11Z)); CL(14:1(11Z)/18:1(11Z)/20:1(11Z)/20:1(13Z)); CL(14:1(11Z)/18:1(11Z)/20:1(13Z)/20:1(11Z)); CL(14:1(11Z)/18:1(11Z)/20:1(13Z)/20:1(13Z)); CL(14:1(11Z)/18:1(9Z)/14:1(11Z)/18:1(11Z)); CL(14:1(11Z)/18:1(9Z)/14:1(11Z)/18:1(9Z)); CL(14:1(11Z)/18:1(9Z)/14:1(9Z)/18:1(11Z)); CL(14:1(11Z)/18:1(9Z)/14:1(9Z)/18:1(9Z)); CL(14:1(11Z)/18:1(9Z)/18:1(11Z)/18:1(11Z)); CL(14:1(11Z)/18:1(9Z)/18:1(11Z)/18:1(9Z)); CL(14:1(11Z)/18:1(9Z)/18:1(11Z)/20:0); CL(14:1(11Z)/18:1(9Z)/18:1(11Z)/20:1(11Z)); CL(14:1(11Z)/18:1(9Z)/18:1(11Z)/20:1(13Z)); CL(14:1(11Z)/18:1(9Z)/18:1(11Z)/22:0); CL(14:1(11Z)/18:1(9Z)/18:1(11Z)/22:1(11Z)); CL(14:1(11Z)/18:1(9Z)/18:1(11Z)/22:1(9Z)); CL(14:1(11Z)/18:1(9Z)/18:1(9Z)/18:1(11Z)); CL(14:1(11Z)/18:1(9Z)/18:1(9Z)/18:1(9Z)); CL(14:1(11Z)/18:1(9Z)/18:1(9Z)/20:0); CL(14:1(11Z)/18:1(9Z)/18:1(9Z)/20:1(11Z)); CL(14:1(11Z)/18:1(9Z)/18:1(9Z)/20:1(13Z)); CL(14:1(11Z)/18:1(9Z)/18:1(9Z)/22:0); CL(14:1(11Z)/18:1(9Z)/18:1(9Z)/22:1(11Z)); CL(14:1(11Z)/18:1(9Z)/18:1(9Z)/22:1(9Z)); CL(14:1(11Z)/18:1(9Z)/20:0/20:0); CL(14:1(11Z)/18:1(9Z)/20:0/20:1(11Z)); CL(14:1(11Z)/18:1(9Z)/20:0/20:1(13Z)); CL(14:1(11Z)/18:1(9Z)/20:1(11Z)/20:1(11Z)); CL(14:1(11Z)/18:1(9Z)/20:1(11Z)/20:1(13Z)); CL(14:1(11Z)/18:1(9Z)/20:1(13Z)/20:1(11Z)); CL(14:1(11Z)/18:1(9Z)/20:1(13Z)/20:1(13Z)); CL(14:1(11Z)/20:0/14:1(11Z)/20:0); CL(14:1(11Z)/20:0/14:1(9Z)/20:0); CL(14:1(11Z)/20:1(11Z)/14:1(11Z)/20:1(11Z)); CL(14:1(11Z)/20:1(11Z)/14:1(11Z)/20:1(13Z)); CL(14:1(11Z)/20:1(11Z)/14:1(9Z)/20:1(11Z)); CL(14:1(11Z)/20:1(11Z)/14:1(9Z)/20:1(13Z)); CL(14:1(11Z)/20:1(13Z)/14:1(11Z)/20:1(11Z)); CL(14:1(11Z)/20:1(13Z)/14:1(11Z)/20:1(13Z)); CL(14:1(11Z)/20:1(13Z)/14:1(9Z)/20:1(11Z)); CL(14:1(11Z)/20:1(13Z)/14:1(9Z)/20:1(13Z)); CL(14:1(11Z)/22:0/14:1(11Z)/22:0); CL(14:1(11Z)/22:0/14:1(9Z)/22:0); CL(14:1(11Z)/22:1(11Z)/14:1(11Z)/22:1(11Z)); CL(14:1(11Z)/22:1(11Z)/14:1(11Z)/22:1(9Z)); CL(14:1(11Z)/22:1(11Z)/14:1(9Z)/22:1(11Z)); CL(14:1(11Z)/22:1(11Z)/14:1(9Z)/22:1(9Z)); CL(14:1(11Z)/22:1(9Z)/14:1(11Z)/22:1(11Z)); CL(14:1(11Z)/22:1(9Z)/14:1(11Z)/22:1(9Z)); CL(14:1(11Z)/22:1(9Z)/14:1(9Z)/22:1(11Z)); CL(14:1(11Z)/22:1(9Z)/14:1(9Z)/22:1(9Z)); CL(14:1(9Z)/14:1(11Z)/14:1(11Z)/18:0); CL(14:1(9Z)/14:1(11Z)/14:1(11Z)/18:1(11Z)); CL(14:1(9Z)/14:1(11Z)/14:1(11Z)/18:1(9Z)); CL(14:1(9Z)/14:1(11Z)/14:1(11Z)/20:0); CL(14:1(9Z)/14:1(11Z)/14:1(11Z)/20:1(11Z)); CL(14:1(9Z)/14:1(11Z)/14:1(11Z)/20:1(13Z)); CL(14:1(9Z)/14:1(11Z)/14:1(11Z)/22:0); CL(14:1(9Z)/14:1(11Z)/14:1(11Z)/22:1(11Z)); CL(14:1(9Z)/14:1(11Z)/14:1(11Z)/22:1(9Z)); CL(14:1(9Z)/14:1(11Z)/14:1(11Z)/24:0); CL(14:1(9Z)/14:1(11Z)/14:1(11Z)/24:1(11Z)); CL(14:1(9Z)/14:1(11Z)/14:1(11Z)/24:1(9Z)); CL(14:1(9Z)/14:1(11Z)/14:1(11Z)/26:0); CL(14:1(9Z)/14:1(11Z)/14:1(11Z)/26:1(11Z)); CL(14:1(9Z)/14:1(11Z)/14:1(11Z)/26:1(9Z)); CL(14:1(9Z)/14:1(11Z)/14:1(11Z)/28:0); CL(14:1(9Z)/14:1(11Z)/14:1(11Z)/28:1(11Z)); CL(14:1(9Z)/14:1(11Z)/14:1(11Z)/28:1(9Z)); CL(14:1(9Z)/14:1(11Z)/14:1(11Z)/30:0); CL(14:1(9Z)/14:1(11Z)/14:1(9Z)/18:0); CL(14:1(9Z)/14:1(11Z)/14:1(9Z)/18:1(11Z)); CL(14:1(9Z)/14:1(11Z)/14:1(9Z)/18:1(9Z)); CL(14:1(9Z)/14:1(11Z)/14:1(9Z)/20:0); CL(14:1(9Z)/14:1(11Z)/14:1(9Z)/20:1(11Z)); CL(14:1(9Z)/14:1(11Z)/14:1(9Z)/20:1(13Z)); CL(14:1(9Z)/14:1(11Z)/14:1(9Z)/22:0); CL(14:1(9Z)/14:1(11Z)/14:1(9Z)/22:1(11Z)); CL(14:1(9Z)/14:1(11Z)/14:1(9Z)/22:1(9Z)); CL(14:1(9Z)/14:1(11Z)/14:1(9Z)/24:0); CL(14:1(9Z)/14:1(11Z)/14:1(9Z)/24:1(11Z)); CL(14:1(9Z)/14:1(11Z)/14:1(9Z)/24:1(9Z)); CL(14:1(9Z)/14:1(11Z)/14:1(9Z)/26:0); CL(14:1(9Z)/14:1(11Z)/14:1(9Z)/26:1(11Z)); CL(14:1(9Z)/14:1(11Z)/14:1(9Z)/26:1(9Z)); CL(14:1(9Z)/14:1(11Z)/14:1(9Z)/28:0); CL(14:1(9Z)/14:1(11Z)/14:1(9Z)/28:1(11Z)); CL(14:1(9Z)/14:1(11Z)/14:1(9Z)/28:1(9Z)); CL(14:1(9Z)/14:1(11Z)/14:1(9Z)/30:0); CL(14:1(9Z)/14:1(11Z)/15:0/23:1(11Z)); CL(14:1(9Z)/14:1(11Z)/15:0/23:1(9Z)); CL(14:1(9Z)/14:1(11Z)/15:0/25:0); CL(14:1(9Z)/14:1(11Z)/15:0/25:1(11Z)); CL(14:1(9Z)/14:1(11Z)/15:0/25:1(9Z)); CL(14:1(9Z)/14:1(11Z)/15:0/27:0); CL(14:1(9Z)/14:1(11Z)/15:0/27:1(11Z)); CL(14:1(9Z)/14:1(11Z)/15:0/27:1(9Z)); CL(14:1(9Z)/14:1(11Z)/15:0/29:0); CL(14:1(9Z)/14:1(11Z)/15:1(11Z)/23:1(11Z)); CL(14:1(9Z)/14:1(11Z)/15:1(11Z)/23:1(9Z)); CL(14:1(9Z)/14:1(11Z)/15:1(11Z)/25:0); CL(14:1(9Z)/14:1(11Z)/15:1(11Z)/25:1(11Z)); CL(14:1(9Z)/14:1(11Z)/15:1(11Z)/25:1(9Z)); CL(14:1(9Z)/14:1(11Z)/15:1(11Z)/27:0); CL(14:1(9Z)/14:1(11Z)/15:1(11Z)/27:1(11Z)); CL(14:1(9Z)/14:1(11Z)/15:1(11Z)/27:1(9Z)); CL(14:1(9Z)/14:1(11Z)/15:1(11Z)/29:0); CL(14:1(9Z)/14:1(11Z)/15:1(9Z)/23:1(11Z)); CL(14:1(9Z)/14:1(11Z)/15:1(9Z)/23:1(9Z)); CL(14:1(9Z)/14:1(11Z)/15:1(9Z)/25:0); CL(14:1(9Z)/14:1(11Z)/15:1(9Z)/25:1(11Z)); CL(14:1(9Z)/14:1(11Z)/15:1(9Z)/25:1(9Z)); CL(14:1(9Z)/14:1(11Z)/15:1(9Z)/27:0); CL(14:1(9Z)/14:1(11Z)/15:1(9Z)/27:1(11Z)); CL(14:1(9Z)/14:1(11Z)/15:1(9Z)/27:1(9Z)); CL(14:1(9Z)/14:1(11Z)/15:1(9Z)/29:0); CL(14:1(9Z)/14:1(11Z)/16:0/16:1(11Z)); CL(14:1(9Z)/14:1(11Z)/16:0/16:1(9Z)); CL(14:1(9Z)/14:1(11Z)/16:0/18:0); CL(14:1(9Z)/14:1(11Z)/16:0/18:1(11Z)); CL(14:1(9Z)/14:1(11Z)/16:0/18:1(9Z)); CL(14:1(9Z)/14:1(11Z)/16:0/20:0); CL(14:1(9Z)/14:1(11Z)/16:0/20:1(11Z)); CL(14:1(9Z)/14:1(11Z)/16:0/20:1(13Z)); CL(14:1(9Z)/14:1(11Z)/16:0/22:0); CL(14:1(9Z)/14:1(11Z)/16:0/22:1(11Z)); CL(14:1(9Z)/14:1(11Z)/16:0/22:1(9Z)); CL(14:1(9Z)/14:1(11Z)/16:0/24:0); CL(14:1(9Z)/14:1(11Z)/16:0/24:1(11Z)); CL(14:1(9Z)/14:1(11Z)/16:0/24:1(9Z)); CL(14:1(9Z)/14:1(11Z)/16:0/26:0); CL(14:1(9Z)/14:1(11Z)/16:0/26:1(11Z)); CL(14:1(9Z)/14:1(11Z)/16:0/26:1(9Z)); CL(14:1(9Z)/14:1(11Z)/16:0/28:0); CL(14:1(9Z)/14:1(11Z)/16:0/28:1(11Z)); CL(14:1(9Z)/14:1(11Z)/16:0/28:1(9Z)); CL(14:1(9Z)/14:1(11Z)/16:1(11Z)/18:0); CL(14:1(9Z)/14:1(11Z)/16:1(11Z)/18:1(11Z)); CL(14:1(9Z)/14:1(11Z)/16:1(11Z)/18:1(9Z)); CL(14:1(9Z)/14:1(11Z)/16:1(11Z)/20:0); CL(14:1(9Z)/14:1(11Z)/16:1(11Z)/20:1(11Z)); CL(14:1(9Z)/14:1(11Z)/16:1(11Z)/20:1(13Z)); CL(14:1(9Z)/14:1(11Z)/16:1(11Z)/22:0); CL(14:1(9Z)/14:1(11Z)/16:1(11Z)/22:1(11Z)); CL(14:1(9Z)/14:1(11Z)/16:1(11Z)/22:1(9Z)); CL(14:1(9Z)/14:1(11Z)/16:1(11Z)/24:0); CL(14:1(9Z)/14:1(11Z)/16:1(11Z)/24:1(11Z)); CL(14:1(9Z)/14:1(11Z)/16:1(11Z)/24:1(9Z)); CL(14:1(9Z)/14:1(11Z)/16:1(11Z)/26:0); CL(14:1(9Z)/14:1(11Z)/16:1(11Z)/26:1(11Z)); CL(14:1(9Z)/14:1(11Z)/16:1(11Z)/26:1(9Z)); CL(14:1(9Z)/14:1(11Z)/16:1(11Z)/28:0); CL(14:1(9Z)/14:1(11Z)/16:1(11Z)/28:1(11Z)); CL(14:1(9Z)/14:1(11Z)/16:1(11Z)/28:1(9Z)); CL(14:1(9Z)/14:1(11Z)/16:1(9Z)/18:0); CL(14:1(9Z)/14:1(11Z)/16:1(9Z)/18:1(11Z)); CL(14:1(9Z)/14:1(11Z)/16:1(9Z)/18:1(9Z)); CL(14:1(9Z)/14:1(11Z)/16:1(9Z)/20:0); CL(14:1(9Z)/14:1(11Z)/16:1(9Z)/20:1(11Z)); CL(14:1(9Z)/14:1(11Z)/16:1(9Z)/20:1(13Z)); CL(14:1(9Z)/14:1(11Z)/16:1(9Z)/22:0); CL(14:1(9Z)/14:1(11Z)/16:1(9Z)/22:1(11Z)); CL(14:1(9Z)/14:1(11Z)/16:1(9Z)/22:1(9Z)); CL(14:1(9Z)/14:1(11Z)/16:1(9Z)/24:0); CL(14:1(9Z)/14:1(11Z)/16:1(9Z)/24:1(11Z)); CL(14:1(9Z)/14:1(11Z)/16:1(9Z)/24:1(9Z)); CL(14:1(9Z)/14:1(11Z)/16:1(9Z)/26:0); CL(14:1(9Z)/14:1(11Z)/16:1(9Z)/26:1(11Z)); CL(14:1(9Z)/14:1(11Z)/16:1(9Z)/26:1(9Z)); CL(14:1(9Z)/14:1(11Z)/16:1(9Z)/28:0); CL(14:1(9Z)/14:1(11Z)/16:1(9Z)/28:1(11Z)); CL(14:1(9Z)/14:1(11Z)/16:1(9Z)/28:1(9Z)); CL(14:1(9Z)/14:1(11Z)/18:0/18:1(11Z)); CL(14:1(9Z)/14:1(11Z)/18:0/18:1(9Z)); CL(14:1(9Z)/14:1(11Z)/18:0/20:0); CL(14:1(9Z)/14:1(11Z)/18:0/20:1(11Z)); CL(14:1(9Z)/14:1(11Z)/18:0/20:1(13Z)); CL(14:1(9Z)/14:1(11Z)/18:0/22:0); CL(14:1(9Z)/14:1(11Z)/18:0/22:1(11Z)); CL(14:1(9Z)/14:1(11Z)/18:0/22:1(9Z)); CL(14:1(9Z)/14:1(11Z)/18:0/24:0); CL(14:1(9Z)/14:1(11Z)/18:0/24:1(11Z)); CL(14:1(9Z)/14:1(11Z)/18:0/24:1(9Z)); CL(14:1(9Z)/14:1(11Z)/18:0/26:0); CL(14:1(9Z)/14:1(11Z)/18:0/26:1(11Z)); CL(14:1(9Z)/14:1(11Z)/18:0/26:1(9Z)); CL(14:1(9Z)/14:1(11Z)/18:1(11Z)/20:0); CL(14:1(9Z)/14:1(11Z)/18:1(11Z)/20:1(11Z)); CL(14:1(9Z)/14:1(11Z)/18:1(11Z)/20:1(13Z)); CL(14:1(9Z)/14:1(11Z)/18:1(11Z)/22:0); CL(14:1(9Z)/14:1(11Z)/18:1(11Z)/22:1(11Z)); CL(14:1(9Z)/14:1(11Z)/18:1(11Z)/22:1(9Z)); CL(14:1(9Z)/14:1(11Z)/18:1(11Z)/24:0); CL(14:1(9Z)/14:1(11Z)/18:1(11Z)/24:1(11Z)); CL(14:1(9Z)/14:1(11Z)/18:1(11Z)/24:1(9Z)); CL(14:1(9Z)/14:1(11Z)/18:1(11Z)/26:0); CL(14:1(9Z)/14:1(11Z)/18:1(11Z)/26:1(11Z)); CL(14:1(9Z)/14:1(11Z)/18:1(11Z)/26:1(9Z)); CL(14:1(9Z)/14:1(11Z)/18:1(9Z)/20:0); CL(14:1(9Z)/14:1(11Z)/18:1(9Z)/20:1(11Z)); CL(14:1(9Z)/14:1(11Z)/18:1(9Z)/20:1(13Z)); CL(14:1(9Z)/14:1(11Z)/18:1(9Z)/22:0); CL(14:1(9Z)/14:1(11Z)/18:1(9Z)/22:1(11Z)); CL(14:1(9Z)/14:1(11Z)/18:1(9Z)/22:1(9Z)); CL(14:1(9Z)/14:1(11Z)/18:1(9Z)/24:0); CL(14:1(9Z)/14:1(11Z)/18:1(9Z)/24:1(11Z)); CL(14:1(9Z)/14:1(11Z)/18:1(9Z)/24:1(9Z)); CL(14:1(9Z)/14:1(11Z)/18:1(9Z)/26:0); CL(14:1(9Z)/14:1(11Z)/18:1(9Z)/26:1(11Z)); CL(14:1(9Z)/14:1(11Z)/18:1(9Z)/26:1(9Z)); CL(14:1(9Z)/14:1(11Z)/20:0/20:1(11Z)); CL(14:1(9Z)/14:1(11Z)/20:0/20:1(13Z)); CL(14:1(9Z)/14:1(11Z)/20:0/22:0); CL(14:1(9Z)/14:1(11Z)/20:0/22:1(11Z)); CL(14:1(9Z)/14:1(11Z)/20:0/22:1(9Z)); CL(14:1(9Z)/14:1(11Z)/20:0/24:0); CL(14:1(9Z)/14:1(11Z)/20:0/24:1(11Z)); CL(14:1(9Z)/14:1(11Z)/20:0/24:1(9Z)); CL(14:1(9Z)/14:1(11Z)/20:1(11Z)/22:0); CL(14:1(9Z)/14:1(11Z)/20:1(11Z)/22:1(11Z)); CL(14:1(9Z)/14:1(11Z)/20:1(11Z)/22:1(9Z)); CL(14:1(9Z)/14:1(11Z)/20:1(11Z)/24:0); CL(14:1(9Z)/14:1(11Z)/20:1(11Z)/24:1(11Z)); CL(14:1(9Z)/14:1(11Z)/20:1(11Z)/24:1(9Z)); CL(14:1(9Z)/14:1(11Z)/20:1(13Z)/22:0); CL(14:1(9Z)/14:1(11Z)/20:1(13Z)/22:1(11Z)); CL(14:1(9Z)/14:1(11Z)/20:1(13Z)/22:1(9Z)); CL(14:1(9Z)/14:1(11Z)/20:1(13Z)/24:0); CL(14:1(9Z)/14:1(11Z)/20:1(13Z)/24:1(11Z)); CL(14:1(9Z)/14:1(11Z)/20:1(13Z)/24:1(9Z)); CL(14:1(9Z)/14:1(11Z)/22:0/22:1(11Z)); CL(14:1(9Z)/14:1(11Z)/22:0/22:1(9Z)); CL(14:1(9Z)/14:1(9Z)/14:1(11Z)/18:0); CL(14:1(9Z)/14:1(9Z)/14:1(11Z)/18:1(11Z)); CL(14:1(9Z)/14:1(9Z)/14:1(11Z)/18:1(9Z)); CL(14:1(9Z)/14:1(9Z)/14:1(11Z)/20:0); CL(14:1(9Z)/14:1(9Z)/14:1(11Z)/20:1(11Z)); CL(14:1(9Z)/14:1(9Z)/14:1(11Z)/20:1(13Z)); CL(14:1(9Z)/14:1(9Z)/14:1(11Z)/22:0); CL(14:1(9Z)/14:1(9Z)/14:1(11Z)/22:1(11Z)); CL(14:1(9Z)/14:1(9Z)/14:1(11Z)/22:1(9Z)); CL(14:1(9Z)/14:1(9Z)/14:1(11Z)/24:0); CL(14:1(9Z)/14:1(9Z)/14:1(11Z)/24:1(11Z)); CL(14:1(9Z)/14:1(9Z)/14:1(11Z)/24:1(9Z)); CL(14:1(9Z)/14:1(9Z)/14:1(11Z)/26:0); CL(14:1(9Z)/14:1(9Z)/14:1(11Z)/26:1(11Z)); CL(14:1(9Z)/14:1(9Z)/14:1(11Z)/26:1(9Z)); CL(14:1(9Z)/14:1(9Z)/14:1(11Z)/28:0); CL(14:1(9Z)/14:1(9Z)/14:1(11Z)/28:1(11Z)); CL(14:1(9Z)/14:1(9Z)/14:1(11Z)/28:1(9Z)); CL(14:1(9Z)/14:1(9Z)/14:1(11Z)/30:0); CL(14:1(9Z)/14:1(9Z)/14:1(9Z)/18:0); CL(14:1(9Z)/14:1(9Z)/14:1(9Z)/18:1(11Z)); CL(14:1(9Z)/14:1(9Z)/14:1(9Z)/18:1(9Z)); CL(14:1(9Z)/14:1(9Z)/14:1(9Z)/20:0); CL(14:1(9Z)/14:1(9Z)/14:1(9Z)/20:1(11Z)); CL(14:1(9Z)/14:1(9Z)/14:1(9Z)/20:1(13Z)); CL(14:1(9Z)/14:1(9Z)/14:1(9Z)/22:0); CL(14:1(9Z)/14:1(9Z)/14:1(9Z)/22:1(11Z)); CL(14:1(9Z)/14:1(9Z)/14:1(9Z)/22:1(9Z)); CL(14:1(9Z)/14:1(9Z)/14:1(9Z)/24:0); CL(14:1(9Z)/14:1(9Z)/14:1(9Z)/24:1(11Z)); CL(14:1(9Z)/14:1(9Z)/14:1(9Z)/24:1(9Z)); CL(14:1(9Z)/14:1(9Z)/14:1(9Z)/26:0); CL(14:1(9Z)/14:1(9Z)/14:1(9Z)/26:1(11Z)); CL(14:1(9Z)/14:1(9Z)/14:1(9Z)/26:1(9Z)); CL(14:1(9Z)/14:1(9Z)/14:1(9Z)/28:0); CL(14:1(9Z)/14:1(9Z)/14:1(9Z)/28:1(11Z)); CL(14:1(9Z)/14:1(9Z)/14:1(9Z)/28:1(9Z)); CL(14:1(9Z)/14:1(9Z)/14:1(9Z)/30:0); CL(14:1(9Z)/14:1(9Z)/15:0/23:1(11Z)); CL(14:1(9Z)/14:1(9Z)/15:0/23:1(9Z)); CL(14:1(9Z)/14:1(9Z)/15:0/25:0); CL(14:1(9Z)/14:1(9Z)/15:0/25:1(11Z)); CL(14:1(9Z)/14:1(9Z)/15:0/25:1(9Z))